MNXR172873: dihydrolipoyl dehydrogenase

Reaction: NADH (MNXM10) + H(+) (MNXM1) + 1,2-Diselenolane-3-pentanoic acid (MNXM819775) = 6,8-Diselenyloctanoic acid (MNXM819774) + NAD(+) (MNXM8)
Mass and charge balanced.
Compounds:
- NADH (MNXM10; chebi:57945), C21H27N7O14P2, charge -2, SMILES NC(=O)C1=CN([C@@H]2O[C@H](COP(=O)([O-])OP(=O)([O-])OC[C@H]3O[C@@H](N4C=NC5=C4N=CN=C5N)[C@H](O)[C@@H]3O)[C@@H](O)[C@H]2O)C=CC1
- H(+) (MNXM1; mnx:PROTON), H, charge 1, SMILES [H+]
- 1,2-Diselenolane-3-pentanoic acid (MNXM819775; sabiorkM:31141), C8H14O2Se2, charge 0, SMILES O=C(O)CCCCC1CC[Se][Se]1
- 6,8-Diselenyloctanoic acid (MNXM819774; sabiorkM:31140), C8H16O2Se2, charge 0, SMILES O=C(O)CCCCC([SeH])CC[SeH]
- NAD(+) (MNXM8; chebi:57540), C21H26N7O14P2, charge -1, SMILES NC(=O)C1=CC=C[N+]([C@@H]2O[C@H](COP(=O)([O-])OP(=O)([O-])OC[C@H]3O[C@@H](N4C=NC5=C4N=CN=C5N)[C@H](O)[C@@H]3O)[C@@H](O)[C@H]2O)=C1
EC numbers: 1.8.1.4 (dihydrolipoyl dehydrogenase)

The same reaction in each source database:
- SABIO-RK 15099: NADH + H+ + 1,2-Diselenolane-3-pentanoic acid = NAD+ + 6,8-Diselenyloctanoic acid
